Ferredoxin-like protein FixX (fixX, UniProt P68646)

Organism: Escherichia coli K-12

Function:
Could be part of an electron transfer system required for anaerobic carnitine reduction. Could be a 3Fe-4S cluster-containing protein.

Reactions it takes part in:
Putative frerredoxin FixX => Ferredoxin-like protein FixX